Pathway figure: Black-Box Illuminated: Signals and Signaling
Paper: The Black-Box Illuminated: Signals and Signaling. Francesca Mascia, et al. J Invest Dermatol. 2012 Mar;132(3 Pt 2):811-819. PMC6340394, Figure 4:
Automatic matches of the figure's words to Homo sapiens gene names (unchecked): F3, NEDD4, SIN3A, GNS, HEY, NRARP, MYC, CDK6

Caption: The Notch pathway generates a short-range communication channel utilized throughout skin development and elsewhere in the adult to regulate multiple cellular processes (e.g., proliferation, stem cell and stem cell niche maintenance, cell fate specification, differentiation and cell death). Notch signals in a unique mechanism mediated by proteolysis and without any secondary messengers. Post-translational modifications and trafficking of the ligands and receptors can regulate the amplitude and timing of Notch activity. 1–2) Receptor Maturation. Upon translation, the Notch protein is fucosylated by the Pofut1. The fucose can be extended by the glycosyltransferase activity of Fringe. This impacts the ability of specific ligands to activate Notch (see below). During exocytosis the Notch receptor is cleaved by PC5, a protein convertase, at Site 1 (S1). At the cell surface Notch is a heterodimer (HD) held together by non-covalent interactions within the HD domain which, together with three Lin-Notch repeats (LNR) forms the negative regulatory region (NRR). 2) The steady-state levels of the Notch receptor at the cell surface are regulated by several proteins, many of which are E3 ubiquitin ligases (Dtx, Nedd4). After recycling, inappropriate receptor activation within endosomes can occur in the absence of ligand binding (NICD*). The ESCRT complex proteins are involved in Notch down-regulation, and mutations in this complex may contribute to pathogenesis in different cellular contexts. 3) Ligand maturation. Notch ligands are also Type I transmembrane proteins. The two major classes of ligands are Delta and Jagged (Serrate in Drosophila), the latter containing a cysteine rich domain. To signal, ligands must undergo ubiquitinylation by E3 ubiquitin ligases Neur and Mib which trigger Epsin-mediated endocytosis, and an undefined modification produces an active ligand which recycles to the cell surface in a Rab11 dependent process. Current models explaining the nature of ligand modification include ligand clustering, post-translational modifications and/or recycling into specific membrane domains. 4–6) Activation. Productive receptor-ligand interactions occur between neighboring cells (in TRANS) whereas negative interactions occur between receptor-ligand proteins coexpressed in the same cell (in CIS). Fringe-modified Notch1 receptors favor Delta binding (shown). Ligand endocytosis is thought to generate sufficient force to unfold the NRR, exposing Notch to cleavage at site S2 by ADAM10 metalloproteases. The membrane-anchored NEXT (Notch extracellular truncation) fragment is recognized by γ-secretase, an enzymatic complex composed of PS, NCT, PEN2 and APH1. γ-secretase then cleaves the Notch transmembrane domain sequentially starting near the cytosolic surface (sites S3 and S4) to release the Notch intracellular domain (NICD) and Nβ peptides, respectively. 5) In the absence of NICD, the DNA-binding protein CSL associates with ubiquitous co-repressor (Co-R) proteins, HDACs and Sirt1 to repress transcription of target genes. NICD binding to CSL recruits the adaptor protein Mastermind (MAM), which recruits the mediator complex and assembles an active transcription complex on target promoters. 6) During the transcriptional activation process, NICD is phosphorylated on its PEST domain by kinases such as CDK8 and targeted for proteasomal degradation by E3 ubiquitin ligases such as Sel10/Fbw7. This terminates the Notch signal and resets the cell for the next round of signaling. This figure is reproduced from () with permission from the publisher.
